Curated chemical-gene interactions, Comparative Toxicogenomics Database
Organism: organism not stated

The compound results in increased phosphorylation of protein:
- AKT1 (PMID 18495116)

The compound results in increased expression of protein:
- BMP2 (PMID 18495116)

The compound results in decreased activity of protein:
- IL1B (PMID 25632752)

Interactions in context:
- 2-(4-morpholinyl)-8-phenyl-4H-1-benzopyran-4-one inhibits the reaction [the compound results in increased expression of BMP2 protein] (PMID 18495116)
- the compound inhibits the reaction [SLCO2B1 protein results in increased uptake of estrone sulfate] (PMID 23794501)
- the compound inhibits the reaction [Lipopolysaccharides results in increased expression of TNF] (PMID 18720166)
- the compound inhibits the reaction [XDH protein alternative form results in increased chemical synthesis of Uric Acid] (PMID 19231354)
- the compound inhibits the reaction [XDH protein alternative form results in increased reduction of bis(2,9-dimethyl-1,10-phenanthroline)copper(II)] (PMID 19231354)

Effects on cell and tissue processes:
- the compound deficiency results in increased antioxidant activity (PMID 24508591)
- BMP2 protein affects the reaction [the compound inhibits the reaction [Etoposide results in increased apoptotic process]], in Osteoblasts (PMID 18495116)
- the compound inhibits the reaction [Etoposide results in increased apoptotic process], in Osteoblasts (PMID 18495116)
- the compound results in increased apoptotic process, in Osteoclasts (PMID 25181344)
- NOG protein inhibits the reaction [the compound inhibits the reaction [Etoposide results in increased apoptotic process]], in Osteoblasts (PMID 18495116)

Compound: naringin (MeSH C005274)
